Pathway figure: Proposed mechanism of vagus-mediated liver regeneration
Paper: FOXM1: Functional Roles of FOXM1 in Non-Malignant Diseases. Zhenwang Zhang, et al. Biomolecules. 2023 May;13(5). PMC10216727, F3
Automatic matches of the figure's words to Homo sapiens gene names (unchecked): STAT3, IL6, FOXM1

Caption: The proposed mechanism of vagus-mediated liver regeneration. Muscarinic signals from the vagus nerve may stimulate IL-6 production by hepatic macrophages, thereby activating the hepatocyte FOXM1 pathway in a paracrine manner, in which resident macrophages act as mediators and regenerative signals from the vagus nerve can be secreted and propagated throughout the remnant liver via IL-6, thereby enhancing compensatory proliferation
